SynGO synapse annotation of Cacna2d1
Organism: Rattus norvegicus
Type: Gene Ontology causal activity model
Rationale: Preembedding immunogold electron microscopy (EM) on lamina I-III of L4-L6 spinal cord sections was used to study the subcellular localization of alpha_2 delta-1. Alpha_2 delta-1 was observed at the plasma membrane of presynaptic nerve terminals of DRG neurons, at the plasma membrane of postsynaptic dorsal horn neurons and also at intracellular dendritic sites (Fig 1E, F). 27/4/2017 Pim - In discussion with the expert we have establised that PMID:20080692 (Fig.4G) shows that the Ca-channel alpha_2 delta-1 subunit may have a TM domain predicted, but that A GPI anchor provides most likely the link to the plasma membrane. We have selected the term "anchored component of presynaptic active zone membrane (GO:0099029)" accordingly.. Experimental description: Male Sprague Dawley rats used.
Gene products: Cacna2d1

Annotated activities:
1. activity of Cacna2d1 [PMID 19339603]
   occurs in: presynaptic active zone membrane (part of glutamatergic synapse (part of spinal cord)) [PMID 19339603]